# succinylornithine transaminase (Alanine--glyoxylate aminotransferase 2 homolog 3, mitochondrial, At3g08860, UniProt Q9SR86)

Organism: Arabidopsis thaliana
EC: 2.6.1.44
Copies in the complex: 2

## Reactions catalysed
N2-Succinyl-L-ornithine + Oxoglutaric acid => L-Glutamic acid + N2-Succinyl-L-glutamic acid 5-semialdehyde